Msx1 (MGI:MGI:97168)
Organism: Mus musculus
Type: Gene Ontology causal activity model

Annotated activities:
- Msx1 has DNA-binding transcription activator activity, RNA polymerase II-specific; input Stra8 [PMID 22071108]
- Msx1 has DNA-binding transcription factor activity, RNA polymerase II-specific; input Gja1; occurs in SO:0001668 [PMID 18285513]
- Msx1 has RNA polymerase II transcription regulatory region sequence-specific DNA binding [PMID 15192231]
- Msx1 has cis-regulatory region sequence-specific DNA binding [PMID 27741242]
- Msx1 acts causally upstream of or within positive regulation of BMP signaling pathway [PMID 18667074]
- Msx1 acts causally upstream of or within midbrain development (results in development of midbrain) [PMID 15188430]
- Msx1 acts causally upstream of or within anterior/posterior pattern specification (occurs in hindlimb) [PMID 21465616]
- Msx1 acts causally upstream of or within forebrain development (results in development of paraventricular thalamic nucleus) [PMID 15188430]
- Msx1 acts causally upstream of or within negative regulation of transcription by RNA polymerase II (occurs in hypothalamus; occurs in CNS neuron (sensu Vertebrata); input Gnrh1) [PMID 16002402]
- Msx1 acts causally upstream of or within positive regulation of transcription by RNA polymerase II (input Bmp4) [PMID 8898217]
- Msx1 acts causally upstream of or within embryonic forelimb morphogenesis (results in morphogenesis of nail) [PMID 21465616]
- Msx1 acts causally upstream of or within muscle organ development [PMID 15192231]
- Msx1 acts causally upstream of or within BMP signaling pathway (occurs in outflow tract) [PMID 17601530]
- Msx1 acts causally upstream of or within anterior/posterior pattern specification (occurs in nail) [PMID 21465616]
- Msx1 acts causally upstream of or within heart morphogenesis [PMID 17601530]
- Msx1 acts causally upstream of or within odontogenesis [PMID 20123092]
- Msx1 acts causally upstream of or within stem cell differentiation (occurs in branchial arch; results in acquisition of features of preosteoblast) [PMID 17693062]
- Msx1 acts causally upstream of or within face morphogenesis [PMID 16330189]
- Msx1 acts causally upstream of or within embryonic hindlimb morphogenesis (results in morphogenesis of forelimb) [PMID 21465616]
- Msx1 acts causally upstream of or within forebrain development [PMID 15217086]
- Msx1 acts causally upstream of or within activation of meiosis [PMID 22071108]
- Msx1 acts causally upstream of or within embryonic forelimb morphogenesis (results in morphogenesis of hindlimb) [PMID 21465616]
- Msx1 acts causally upstream of or within in utero embryonic development [PMID 17601530]
- Msx1 acts causally upstream of or within anterior/posterior pattern specification (occurs in forearm) [PMID 21465616]
- Msx1 acts causally upstream of or within embryonic limb morphogenesis [PMID 15930102]
- Msx1 acts causally upstream of or within embryonic forelimb morphogenesis (results in morphogenesis of forearm) [PMID 21465616]
- Msx1 acts causally upstream of or within embryonic forelimb morphogenesis (results in morphogenesis of forelimb) [PMID 21465616]
- Msx1 acts causally upstream of or within embryonic nail plate morphogenesis [PMID 21465616]
- Msx1 acts causally upstream of or within embryonic hindlimb morphogenesis (results in morphogenesis of hindlimb) [PMID 21465616]
- Msx1 acts causally upstream of or within embryonic hindlimb morphogenesis (results in morphogenesis of nail) [PMID 21465616]
- Msx1 acts causally upstream of or within positive regulation of mesenchymal cell apoptotic process [PMID 19422820]
- Msx1 acts causally upstream of or within positive regulation of transcription by RNA polymerase II (input Sdc1) [PMID 8898217]
- Msx1 acts causally upstream of or within negative regulation of cell population proliferation [PMID 17601530]
- Msx1 acts causally upstream of or within heart development (results in development of outflow tract) [PMID 17601530]
- Msx1 acts causally upstream of or within BMP signaling pathway [PMID 19850029]
- Msx1 acts causally upstream of or within roof of mouth development (results in development of palatal shelf) [PMID 16330189]
- Msx1 acts causally upstream of or within embryonic digit morphogenesis [PMID 21465616]
- Msx1 acts causally upstream of or within mammary gland epithelium development [PMID 10742104]
- Msx1 acts causally upstream of or within BMP signaling pathway (occurs in neural tube) [PMID 18590716]
- Msx1 acts causally upstream of or within BMP signaling pathway (part of heart development; occurs in heart) [PMID 18667074]
- Msx1 acts causally upstream of or within embryonic forelimb morphogenesis (results in morphogenesis of autopod) [PMID 21465616]
- Msx1 acts causally upstream of or within signal transduction involved in regulation of gene expression [PMID 21465616]
- Msx1 acts causally upstream of or within embryonic hindlimb morphogenesis (results in morphogenesis of autopod) [PMID 21465616]
- Msx1 acts causally upstream of or within anterior/posterior pattern specification (occurs in autopod) [PMID 21465616]
- Msx1 acts causally upstream of or within anterior/posterior pattern specification (occurs in upper arm) [PMID 21465616]
- Msx1 acts causally upstream of or within negative regulation of DNA binding [PMID 17030628]
- Msx1 acts causally upstream of or within cartilage morphogenesis [PMID 12489152]
- Msx1 acts causally upstream of or within positive regulation of transcription by RNA polymerase II (input Ptch1) [PMID 10340755]
- Msx1 acts causally upstream of or within negative regulation of transcription regulatory region DNA binding [PMID 9697309]
- Msx1 acts causally upstream of or within heart development (results in development of heart) [PMID 17601530]
- Msx1 acts causally upstream of or within negative regulation of apoptotic process [PMID 17601530]
- Msx1 acts causally upstream of or within regulation of odontogenesis [PMID 20123092]
- Msx1 acts causally upstream of or within anterior/posterior pattern specification (occurs in forelimb) [PMID 21465616]
- Msx1 acts causally upstream of or within embryonic hindlimb morphogenesis (results in morphogenesis of leg) [PMID 21465616]
- Msx1 acts causally upstream of or within negative regulation of transcription by RNA polymerase II [PMID 20004191]
- Msx1 acts causally upstream of or within bone morphogenesis [PMID 17693062]
- Msx1 acts causally upstream of or within negative regulation of striated muscle cell differentiation [PMID 20004191]
- Msx1 acts causally upstream of or within negative regulation of DNA-templated transcription [PMID 15192231]
- Msx1 acts causally upstream of or within epithelial to mesenchymal transition involved in endocardial cushion formation (occurs in endocardial cushion) [PMID 18667074]
- Msx1 acts causally upstream of or within positive regulation of transcription by RNA polymerase II (input Lef1) [PMID 8898217]
- Msx1 acts causally upstream of or within embryonic forelimb morphogenesis (results in morphogenesis of upper arm) [PMID 21465616]
- Msx1 acts causally upstream of or within middle ear morphogenesis [PMID 16330189]
- Msx1 has protein binding; input Lhx2 [PMID 9697309]
- Msx1 has protein binding; input Srf [PMID 17030628]
- Msx1 has protein binding; input Pax9 [PMID 15721141]
- Msx1 has protein binding; input Ybx1 [PMID 20004191]
- Msx1 has protein binding; input Myocd [PMID 17030628]
- Msx1 has sequence-specific DNA binding; input Wnt5a [PMID 8858134]
Other statements:
- Msx1 (located in nucleus) [PMID 20004191]
- Msx1 (part of transcription regulator complex) [PMID 18285513]